Pathway figure: Comparison of the canonical and two proposed linear arginine biosynthetic pathways
Paper: A single mutation in the active site swaps the substrate specificity of N-acetyl-L-ornithine transcarbamylase and N-succinyl-L-ornithine transcarbamylase. Dashuang Shi, et al. Protein Sci. 2007 Aug;16(8):1689-1699. PMC2203365, F4

Caption: Comparison of the canonical and two proposed linear arginine biosynthetic pathways. The canonical pathway is shown in thick arrows.
